IRAK4 inhibition to shut down TLR signaling in autoimmunity and MyD88-dependent lymphomas
IRAK4 inhibition to shut down TLR signaling in autoimmunity and MyD88-dependent lymphomas. Ralf Küppers. J Exp Med. 2015 Dec 14;212(13):2184-2184. PMC4689171, F2

The TLR pathway is overactivated in various types of inflammatory and autoimmune diseases by ligands binding to the TLR. In 30% of ABC DLBCL and in several other B cell lymphomas, MyD88, which links TLRs to the IRAK1 and IRAK4 kinases, is affected by activating L265P mutations. Activity of IRAKs leads to activation of the canonical NF-κB pathway. IRAK4 is essential for TLR signaling through MyD88. The newly developed IRAK4 inhibitors ND-2158 and ND-2110 abrogate signaling mediated by TLR receptors or mutated MyD88. In ABC DLBCL, NF-κB is also activated though chronic active B cell receptor signaling, which involves the Bruton’s tyrosine kinase (BTK). Inhibition of BTK by ibrutinib has shown clinical efficiency in first clinical studies. Notably, coapplication of ibrutininb and ND-2158 has synergistic toxic activity for ABC DLBCL cell lines in vitro and in a xenograft model. For the signaling pathways, not all components are shown.

Text mining of the figure suggests these Homo sapiens genes: MYD88, IRAK4, IRAK1, BTK, CARD11, MALT1, BCL10
